Curated chemical-gene interactions, Comparative Toxicogenomics Database
Organism: Pseudopleuronectes americanus

Interactions in context:
- SLC13A3 protein affects the localization of the compound (PMID 12397032)

Compound: 2,2-dimethylsuccinic acid (MeSH C473110)
